Curated chemical-gene interactions, Comparative Toxicogenomics Database
Organism: organism not stated

Interactions in context:
- CDK4 mRNA results in decreased susceptibility to the compound (PMID 15736417)
- CDK4 protein results in decreased susceptibility to the compound (PMID 15736417)
- CYP2B1 results in increased metabolism of and results in increased activity of the compound (PMID 16096652)
- CYP2B1 results in increased metabolism of the compound (PMID 10026857, 10415878, 11377651)
- CYP2B6 results in increased metabolism of the compound (PMID 12571232)
- CYP2C9 affects the activity of the compound (PMID 16475710)
- CYP3A4 protein results in increased hydroxylation of and results in increased susceptibility to the compound (PMID 15919850)
- CYP3A5 results in increased activity of the compound (PMID 8717162)
- MDM2 mRNA results in decreased susceptibility to the compound (PMID 15736417)
- MDM2 protein results in decreased susceptibility to the compound (PMID 15736417)

Compound: Ifosfamide (MeSH D007069)
